titanium dioxide (part 12 of 13)
Mus musculus, Comparative Toxicogenomics Database, MeSH C009495

- [titanium dioxide co-treated with Azoxymethane co-treated with Dextran Sulfate] results in increased expression of TNFRSF11A mRNA (PMID 29950665)
- [titanium dioxide co-treated with Azoxymethane co-treated with Dextran Sulfate] results in decreased expression of TNFRSF12A mRNA (PMID 29950665)
- [titanium dioxide co-treated with Azoxymethane co-treated with Dextran Sulfate] results in decreased expression of TNFRSF18 mRNA (PMID 29950665)
- [titanium dioxide co-treated with Azoxymethane co-treated with Dextran Sulfate] results in decreased expression of TNFRSF1A mRNA (PMID 29950665)
- [titanium dioxide co-treated with Azoxymethane co-treated with Dextran Sulfate] results in decreased expression of TNFSF12 mRNA (PMID 29950665)
- [titanium dioxide co-treated with Azoxymethane co-treated with Dextran Sulfate] results in decreased expression of TNFSF14 mRNA (PMID 29950665)
- [titanium dioxide co-treated with Azoxymethane co-treated with Dextran Sulfate] results in increased expression of TNFSF15 mRNA (PMID 29950665)
- [titanium dioxide co-treated with Azoxymethane co-treated with Dextran Sulfate] results in decreased expression of TNFSF9 mRNA (PMID 29950665)
- [titanium dioxide co-treated with Azoxymethane co-treated with Dextran Sulfate] results in decreased expression of TNNC1 mRNA (PMID 29950665)
- [titanium dioxide co-treated with Azoxymethane co-treated with Dextran Sulfate] results in decreased expression of TNNC2 mRNA (PMID 29950665)
- [titanium dioxide co-treated with Azoxymethane co-treated with Dextran Sulfate] results in increased expression of TNNI1 mRNA (PMID 29950665)
- [titanium dioxide co-treated with Azoxymethane co-treated with Dextran Sulfate] results in decreased expression of TNNI2 mRNA (PMID 29950665)
- [titanium dioxide co-treated with Azoxymethane co-treated with Dextran Sulfate] results in decreased expression of TNNT3 mRNA (PMID 29950665)
- [titanium dioxide co-treated with Azoxymethane co-treated with Dextran Sulfate] results in increased expression of TPCN1 mRNA (PMID 29950665)
- Resveratrol inhibits the reaction [titanium dioxide results in increased expression of TPMT mRNA] (PMID 31298478)
- [titanium dioxide co-treated with Azoxymethane co-treated with Dextran Sulfate] results in increased expression of TPMT mRNA (PMID 29950665)
- [titanium dioxide co-treated with Azoxymethane co-treated with Dextran Sulfate] results in decreased expression of TPSB2 mRNA (PMID 29950665)
- [titanium dioxide co-treated with Azoxymethane co-treated with Dextran Sulfate] results in decreased expression of TRF mRNA (PMID 29950665)
- [titanium dioxide co-treated with Azoxymethane co-treated with Dextran Sulfate] affects the expression of TRH mRNA (PMID 29950665)
- [titanium dioxide co-treated with Azoxymethane co-treated with Dextran Sulfate] results in decreased expression of TRIM25 mRNA (PMID 29950665)
- Resveratrol inhibits the reaction [titanium dioxide results in increased expression of TRIO mRNA] (PMID 31298478)
- chlorophyllin inhibits the reaction [titanium dioxide results in increased mutagenesis of TRP53 exon] (PMID 25129858)
- [titanium dioxide co-treated with Azoxymethane co-treated with Dextran Sulfate] results in decreased expression of TRPC3 mRNA (PMID 29950665)
- [titanium dioxide co-treated with Azoxymethane co-treated with Dextran Sulfate] results in decreased expression of TRPC6 mRNA (PMID 29950665)
- [titanium dioxide co-treated with Azoxymethane co-treated with Dextran Sulfate] results in increased expression of TRPC7 mRNA (PMID 29950665)
- [titanium dioxide co-treated with Azoxymethane co-treated with Dextran Sulfate] affects the expression of TRPM1 mRNA (PMID 29950665)
- [titanium dioxide co-treated with Azoxymethane co-treated with Dextran Sulfate] results in increased expression of TRPM4 mRNA (PMID 29950665)
- [titanium dioxide co-treated with Azoxymethane co-treated with Dextran Sulfate] results in increased expression of TRPM6 mRNA (PMID 29950665)
- [titanium dioxide co-treated with Azoxymethane co-treated with Dextran Sulfate] results in decreased expression of TRPV1 mRNA (PMID 29950665)
- [titanium dioxide co-treated with Azoxymethane co-treated with Dextran Sulfate] results in decreased expression of TRPV2 mRNA (PMID 29950665)
- [titanium dioxide co-treated with Azoxymethane co-treated with Dextran Sulfate] results in decreased expression of TRPV4 mRNA (PMID 29950665)
- [titanium dioxide co-treated with Azoxymethane co-treated with Dextran Sulfate] results in decreased expression of TRPV6 mRNA (PMID 29950665)
- [titanium dioxide co-treated with Azoxymethane co-treated with Dextran Sulfate] results in decreased expression of TRY4 mRNA (PMID 29950665)
- [titanium dioxide co-treated with Azoxymethane co-treated with Dextran Sulfate] results in decreased expression of TRY5 mRNA (PMID 29950665)
- Resveratrol inhibits the reaction [titanium dioxide results in decreased expression of TSC22D1 mRNA] (PMID 31298478)
- Resveratrol inhibits the reaction [titanium dioxide results in increased expression of TSC22D3 mRNA] (PMID 31298478)
- [titanium dioxide co-treated with Azoxymethane co-treated with Dextran Sulfate] results in decreased expression of TSC22D3 mRNA (PMID 29950665)
- [titanium dioxide co-treated with Azoxymethane co-treated with Dextran Sulfate] results in decreased expression of TTN mRNA (PMID 29950665)
- [titanium dioxide co-treated with Azoxymethane co-treated with Dextran Sulfate] results in decreased expression of TTR mRNA (PMID 29950665)
- Resveratrol inhibits the reaction [titanium dioxide results in increased expression of TXNIP mRNA] (PMID 31298478)
- [titanium dioxide co-treated with Azoxymethane co-treated with Dextran Sulfate] results in decreased expression of UBA7 mRNA (PMID 29950665)
- Resveratrol inhibits the reaction [titanium dioxide results in increased expression of UBC mRNA] (PMID 31298478)
- [titanium dioxide co-treated with Azoxymethane co-treated with Dextran Sulfate] results in decreased expression of UCK2 mRNA (PMID 29950665)
- [titanium dioxide co-treated with Azoxymethane co-treated with Dextran Sulfate] results in increased expression of UGDH mRNA (PMID 29950665)
- [titanium dioxide co-treated with Azoxymethane co-treated with Dextran Sulfate] results in increased expression of UGT1A10 mRNA (PMID 29950665)
- [titanium dioxide co-treated with Azoxymethane co-treated with Dextran Sulfate] results in increased expression of UGT1A6A mRNA (PMID 29950665)
- [titanium dioxide co-treated with Azoxymethane co-treated with Dextran Sulfate] results in increased expression of UGT1A6B mRNA (PMID 29950665)
- [titanium dioxide co-treated with Azoxymethane co-treated with Dextran Sulfate] results in increased expression of UGT2A1 mRNA (PMID 29950665)
- [titanium dioxide co-treated with Azoxymethane co-treated with Dextran Sulfate] results in increased expression of UGT2B34 mRNA (PMID 29950665)
- [titanium dioxide co-treated with Azoxymethane co-treated with Dextran Sulfate] results in increased expression of UGT2B37 mRNA (PMID 29950665)
- [titanium dioxide co-treated with Azoxymethane co-treated with Dextran Sulfate] results in increased expression of UGT2B38 mRNA (PMID 29950665)
- [titanium dioxide co-treated with Azoxymethane co-treated with Dextran Sulfate] results in increased expression of UNC80 mRNA (PMID 29950665)
- [titanium dioxide co-treated with Azoxymethane co-treated with Dextran Sulfate] results in increased expression of UPB1 mRNA (PMID 29950665)
- [titanium dioxide co-treated with Azoxymethane co-treated with Dextran Sulfate] results in increased expression of UPP2 mRNA (PMID 29950665)
- Resveratrol inhibits the reaction [titanium dioxide results in increased expression of USP36 mRNA] (PMID 31298478)
- Resveratrol inhibits the reaction [titanium dioxide results in decreased expression of USP47 mRNA] (PMID 31298478)
- [titanium dioxide co-treated with Azoxymethane co-treated with Dextran Sulfate] results in increased expression of V1RA8 mRNA (PMID 29950665)
- [titanium dioxide co-treated with Azoxymethane co-treated with Dextran Sulfate] results in decreased expression of VAV1 mRNA (PMID 29950665)
- [titanium dioxide co-treated with Azoxymethane co-treated with Dextran Sulfate] results in decreased expression of VAV3 mRNA (PMID 29950665)
- [titanium dioxide co-treated with Azoxymethane co-treated with Dextran Sulfate] results in decreased expression of VCAN mRNA (PMID 29950665)
- [titanium dioxide co-treated with Azoxymethane co-treated with Dextran Sulfate] results in increased expression of VDR mRNA (PMID 29950665)
- [titanium dioxide co-treated with Azoxymethane co-treated with Dextran Sulfate] results in decreased expression of VEGFC mRNA (PMID 29950665)
- [titanium dioxide co-treated with Azoxymethane co-treated with Dextran Sulfate] results in decreased expression of VEGFD mRNA (PMID 29950665)
- [titanium dioxide co-treated with Azoxymethane co-treated with Dextran Sulfate] results in decreased expression of VIM mRNA (PMID 29950665)
- [titanium dioxide co-treated with Azoxymethane co-treated with Dextran Sulfate] results in increased expression of VIPR1 mRNA (PMID 29950665)
- [titanium dioxide co-treated with Azoxymethane co-treated with Dextran Sulfate] results in decreased expression of VMN1R42 mRNA (PMID 29950665)
- [titanium dioxide co-treated with Azoxymethane co-treated with Dextran Sulfate] results in decreased expression of VMN1R43 mRNA (PMID 29950665)
- [titanium dioxide co-treated with Azoxymethane co-treated with Dextran Sulfate] results in decreased expression of VMN1R47 mRNA (PMID 29950665)
- [titanium dioxide co-treated with Azoxymethane co-treated with Dextran Sulfate] results in decreased expression of VMN1R56 mRNA (PMID 29950665)
- [titanium dioxide co-treated with Azoxymethane co-treated with Dextran Sulfate] results in decreased expression of VMN1R62 mRNA (PMID 29950665)
- [titanium dioxide co-treated with Azoxymethane co-treated with Dextran Sulfate] results in decreased expression of VMN1R63 mRNA (PMID 29950665)
- Resveratrol inhibits the reaction [titanium dioxide results in increased expression of VNN1 mRNA] (PMID 31298478)
- Resveratrol inhibits the reaction [titanium dioxide results in increased expression of WFDC21 mRNA] (PMID 31298478)
- [titanium dioxide co-treated with Azoxymethane co-treated with Dextran Sulfate] results in increased expression of WNK4 mRNA (PMID 29950665)
- [titanium dioxide co-treated with Azoxymethane co-treated with Dextran Sulfate] results in decreased expression of WNT2 mRNA (PMID 29950665)
- [titanium dioxide co-treated with Azoxymethane co-treated with Dextran Sulfate] results in increased expression of WNT2B mRNA (PMID 29950665)
- 4-phenylbutyric acid inhibits the reaction [titanium dioxide results in increased expression of XBP1 protein alternative form] (PMID 31298478)
- 4-phenylbutyric acid inhibits the reaction [titanium dioxide results in increased splicing of XBP1 mRNA] (PMID 31298478)
- [titanium dioxide co-treated with Azoxymethane co-treated with Dextran Sulfate] results in increased expression of XCL1 mRNA (PMID 29950665)
- [titanium dioxide co-treated with Azoxymethane co-treated with Dextran Sulfate] results in increased expression of XCR1 mRNA (PMID 29950665)
- [titanium dioxide co-treated with Azoxymethane co-treated with Dextran Sulfate] results in increased expression of XPNPEP2 mRNA (PMID 29950665)
- Resveratrol inhibits the reaction [titanium dioxide results in increased expression of ZFP36 mRNA] (PMID 31298478)
- Resveratrol inhibits the reaction [titanium dioxide results in increased expression of ZFP9 mRNA] (PMID 31298478)
- [titanium dioxide co-treated with Azoxymethane co-treated with Dextran Sulfate] results in increased expression of ZFYVE9 mRNA (PMID 29950665)

Effects on cell and tissue processes:
- Lutein inhibits the reaction [titanium dioxide results in decreased antioxidant activity], in Serum (PMID 39580016)
- titanium dioxide results in decreased antioxidant activity, in Serum (PMID 39580016)
- titanium dioxide results in increased apoptotic process, in Liver (PMID 19156710)
- titanium dioxide results in increased apoptotic process, in Thymus Gland (PMID 28646487)
- titanium dioxide results in increased apoptotic process, in Ileum (PMID 32333507)
- titanium dioxide analog results in increased ATP biosynthetic process, in Pulmonary Alveoli, Macrophages, Cell Line (PMID 25111187)
- titanium dioxide results in increased autophagy, in RAW 264.7 Cells (PMID 29792337)
- chlorophyllin inhibits the reaction [titanium dioxide results in increased catalase activity], in Liver (PMID 25129858)
- titanium dioxide results in increased catalase activity, in Liver (PMID 25129858)
- [lipopolysaccharide, E coli O55-B5 co-treated with titanium dioxide] affects cell death, in Neurons, Cell Line, Tumor (PMID 27216632)
- [lipopolysaccharide, E coli O55-B5 co-treated with titanium dioxide] results in increased cell death, in Brain, Cell Line (PMID 27216632)
- titanium dioxide affects cell death, in Neurons, Cell Line, Tumor (PMID 27216632)
- titanium dioxide promotes the reaction [lipopolysaccharide, E coli O55-B5 results in increased cell death], in Microglia, Cell Line, Transformed (PMID 27216632)
- titanium dioxide results in increased cell death, in Brain, Cell Line (PMID 27216632)
- titanium dioxide results in increased cell death, in Microglia, Cell Line, Transformed (PMID 27216632)
- bafilomycin A1 promotes the reaction [titanium dioxide analog results in increased cell population proliferation], in Pulmonary Alveoli, Macrophages, Cell Line (PMID 25111187)
- titanium dioxide analog results in increased cell population proliferation, in Pulmonary Alveoli, Macrophages, Cell Line (PMID 25111187)
- titanium dioxide results in decreased cell population proliferation, in Leydig Cells, Cell Line (PMID 18805477)
- Lutein inhibits the reaction [titanium dioxide results in decreased cellular metabolic process], in Spermatozoa (PMID 39580016)
- titanium dioxide results in decreased cellular metabolic process, in RAW 264.7 Cells (PMID 29792337)
- titanium dioxide results in decreased cellular metabolic process, in Spermatozoa (PMID 39580016)
- Grape Seed Proanthocyanidins inhibits the reaction [titanium dioxide results in increased cellular response to DNA damage stimulus], in Heart (PMID 28780322)
- Grape Seed Proanthocyanidins inhibits the reaction [titanium dioxide results in increased cellular response to DNA damage stimulus], in Liver (PMID 28780322)
- Grape Seed Proanthocyanidins inhibits the reaction [titanium dioxide results in increased cellular response to DNA damage stimulus], in Kidney (PMID 28780322)
- titanium dioxide results in increased cellular response to DNA damage stimulus, in Heart (PMID 28780322)
- titanium dioxide results in increased cellular response to DNA damage stimulus, in Liver (PMID 28780322)
- titanium dioxide results in increased cellular response to DNA damage stimulus, in Kidney (PMID 28780322)
- titanium dioxide affects cell volume homeostasis, in Blood Platelets (PMID 28646487)
- titanium dioxide affects cell volume homeostasis, in Erythrocytes (PMID 28646487)
- Grape Seed Proanthocyanidins inhibits the reaction [titanium dioxide results in increased creatine kinase activity], in Serum (PMID 28780322)
- titanium dioxide results in increased creatine kinase activity, in Serum (PMID 28780322)
- Lutein inhibits the reaction [titanium dioxide results in increased DNA catabolic process, endonucleolytic], in Spermatozoa (PMID 39580016)
- titanium dioxide results in increased DNA catabolic process, endonucleolytic, in Spermatozoa (PMID 39580016)
- titanium dioxide affects erythrocyte homeostasis, in Blood (PMID 28646487)
- 4-phenylbutyric acid inhibits the reaction [[titanium dioxide results in decreased glutathione biosynthetic process] which results in decreased abundance of Glutathione], in Serum (PMID 31298478)
- 4-phenylbutyric acid inhibits the reaction [[titanium dioxide results in decreased glutathione biosynthetic process] which results in decreased abundance of Glutathione], in Liver (PMID 31298478)
- 4-phenylbutyric acid inhibits the reaction [[titanium dioxide results in decreased glutathione biosynthetic process] which results in decreased abundance of Glutathione], in NIH 3T3 Cells (PMID 31298478)
- Resveratrol inhibits the reaction [[titanium dioxide results in decreased glutathione biosynthetic process] which results in decreased abundance of Glutathione], in Serum (PMID 31298478)
- Resveratrol inhibits the reaction [[titanium dioxide results in decreased glutathione biosynthetic process] which results in decreased abundance of Glutathione], in Liver (PMID 31298478)
- titanium dioxide affects glutathione biosynthetic process, in Liver (PMID 31769605)
- titanium dioxide affects glutathione biosynthetic process, in Serum (PMID 31769605)
- [titanium dioxide affects glutathione biosynthetic process] which results in decreased abundance of Glutathione, in Liver (PMID 31769605)
- [titanium dioxide affects glutathione biosynthetic process] which results in decreased abundance of Glutathione, in Serum (PMID 31769605)
- titanium dioxide results in decreased glutathione biosynthetic process, in Serum (PMID 31298478)
- titanium dioxide results in decreased glutathione biosynthetic process, in Liver (PMID 31298478)
- titanium dioxide results in decreased glutathione biosynthetic process, in NIH 3T3 Cells (PMID 31298478)
- [titanium dioxide results in decreased glutathione biosynthetic process] which results in decreased abundance of Glutathione, in Serum (PMID 31298478)
- [titanium dioxide results in decreased glutathione biosynthetic process] which results in decreased abundance of Glutathione, in Liver (PMID 31298478)
- [titanium dioxide results in decreased glutathione biosynthetic process] which results in decreased abundance of Glutathione, in NIH 3T3 Cells (PMID 31298478)
- chlorophyllin inhibits the reaction [titanium dioxide results in increased glutathione peroxidase activity], in Liver (PMID 25129858)
- Grape Seed Proanthocyanidins inhibits the reaction [titanium dioxide results in decreased glutathione peroxidase activity], in Liver (PMID 28780322)
- titanium dioxide results in decreased glutathione peroxidase activity, in Liver (PMID 28780322)
- titanium dioxide results in decreased glutathione peroxidase activity, in Kidney (PMID 28780322)
- titanium dioxide results in increased glutathione peroxidase activity, in Liver (PMID 25129858)
- titanium dioxide results in decreased hemoglobin biosynthetic process, in Blood (PMID 28646487)
- titanium dioxide results in increased hydrogen peroxide biosynthetic process, in Microglia, Cell Line, Transformed (PMID 27216632)
- Grape Seed Proanthocyanidins inhibits the reaction [titanium dioxide results in increased lactate dehydrogenase activity], in Serum (PMID 28780322)
- titanium dioxide results in increased lactate dehydrogenase activity, in Serum (PMID 28780322)
- titanium dioxide affects leukocyte homeostasis, in Blood (PMID 28646487)
- Grape Seed Proanthocyanidins inhibits the reaction [titanium dioxide results in increased leukocyte migration involved in inflammatory response], in Kidney Glomerulus (PMID 28780322)
- titanium dioxide results in increased leukocyte migration involved in inflammatory response, in Lung (PMID 17656681)
- titanium dioxide results in increased leukocyte migration involved in inflammatory response, in Kidney Glomerulus (PMID 28780322)
- 4-phenylbutyric acid inhibits the reaction [[titanium dioxide results in increased lipid catabolic process] which results in increased abundance of Malondialdehyde], in Serum (PMID 31298478)
- 4-phenylbutyric acid inhibits the reaction [[titanium dioxide results in increased lipid catabolic process] which results in increased abundance of Malondialdehyde], in Liver (PMID 31298478)
- 4-phenylbutyric acid inhibits the reaction [[titanium dioxide results in increased lipid catabolic process] which results in increased abundance of Malondialdehyde], in NIH 3T3 Cells (PMID 31298478)
- Grape Seed Proanthocyanidins inhibits the reaction [titanium dioxide results in increased lipid catabolic process], in Heart (PMID 28780322)
- Grape Seed Proanthocyanidins inhibits the reaction [titanium dioxide results in increased lipid catabolic process], in Liver (PMID 28780322)
- Grape Seed Proanthocyanidins inhibits the reaction [titanium dioxide results in increased lipid catabolic process], in Kidney (PMID 28780322)
- Resveratrol inhibits the reaction [[titanium dioxide results in increased lipid catabolic process] which results in increased abundance of Malondialdehyde], in Serum (PMID 31298478)
- Resveratrol inhibits the reaction [[titanium dioxide results in increased lipid catabolic process] which results in increased abundance of Malondialdehyde], in Liver (PMID 31298478)
- titanium dioxide affects lipid catabolic process, in Serum (PMID 31769605)
- titanium dioxide affects lipid catabolic process, in Liver (PMID 31769605)
- [titanium dioxide affects lipid catabolic process] which results in increased abundance of Malondialdehyde, in Serum (PMID 31769605)
- [titanium dioxide affects lipid catabolic process] which results in increased abundance of Malondialdehyde, in Liver (PMID 31769605)
- titanium dioxide results in increased lipid catabolic process, in Heart (PMID 28780322)
- titanium dioxide results in increased lipid catabolic process, in Liver (PMID 28780322, 31298478)
- titanium dioxide results in increased lipid catabolic process, in Kidney (PMID 28780322)
- titanium dioxide results in increased lipid catabolic process, in Serum (PMID 31298478)
- titanium dioxide results in increased lipid catabolic process, in NIH 3T3 Cells (PMID 31298478)
- [titanium dioxide results in increased lipid catabolic process] which results in increased abundance of Malondialdehyde, in Serum (PMID 31298478)
- [titanium dioxide results in increased lipid catabolic process] which results in increased abundance of Malondialdehyde, in Liver (PMID 31298478)
- [titanium dioxide results in increased lipid catabolic process] which results in increased abundance of Malondialdehyde, in NIH 3T3 Cells (PMID 31298478)
- Lutein inhibits the reaction [[titanium dioxide results in increased lipid oxidation] which results in increased abundance of Malondialdehyde], in Serum (PMID 39580016)
- titanium dioxide results in increased lipid oxidation, in Serum (PMID 39580016)
- [titanium dioxide results in increased lipid oxidation] which results in increased abundance of Malondialdehyde, in Serum (PMID 39580016)
- titanium dioxide results in increased lymphocyte chemotaxis, in Lung (PMID 27760801)
- titanium dioxide affects lymphocyte homeostasis, in Thymus Gland (PMID 28646487)
- Lutein inhibits the reaction [[titanium dioxide affects spermatogenesis] which results in decreased male germ cell proliferation], in Testis, Spermatocytes (PMID 39580016)
- [titanium dioxide affects spermatogenesis] which results in decreased male germ cell proliferation, in Testis, Spermatocytes (PMID 39580016)
- titanium dioxide results in increased necrotic cell death, in Thymus Gland (PMID 28646487)
- titanium dioxide results in increased negative regulation of cell population proliferation, in Epidermal Cells, Cell Line (PMID 34730869)
- titanium dioxide analog results in increased negative regulation of mitotic cell cycle, in Pulmonary Alveoli, Macrophages, Cell Line (PMID 25111187)
- titanium dioxide affects negative regulation of testosterone biosynthetic process, in Serum (PMID 24241477)
- [[titanium dioxide results in decreased expression of CYP17A1 mRNA] co-treated with [titanium dioxide results in decreased expression of HSD17B10 mRNA]] affects negative regulation of testosterone biosynthetic process, in Serum (PMID 24241477)
- titanium dioxide results in increased neutrophil migration, in Lung (PMID 29766753)
- titanium dioxide analog results in increased nitric oxide biosynthetic process, in Pulmonary Alveoli, Macrophages, Cell Line (PMID 25111187)
- [titanium dioxide results in increased positive regulation of androstenedione secretion] which results in increased secretion of Androstenedione, in Ovarian Follicle (PMID 39661493)
- titanium dioxide results in increased positive regulation of cell death, in RAW 264.7 Cells (PMID 28606428)
- titanium dioxide results in decreased positive regulation of cell population proliferation, in RAW 264.7 Cells (PMID 28606428)
- 2-(2-amino-3-methoxyphenyl)-4H-1-benzopyran-4-one inhibits the reaction [titanium dioxide results in increased positive regulation of DNA-binding transcription factor activity], in Epidermal Cells, Cell Line (PMID 34730869)
- SB 203580 inhibits the reaction [titanium dioxide results in increased positive regulation of DNA-binding transcription factor activity], in Epidermal Cells, Cell Line (PMID 34730869)
- titanium dioxide results in increased positive regulation of DNA-binding transcription factor activity, in Epidermal Cells, Cell Line (PMID 34730869)
- titanium dioxide results in increased positive regulation of DNA-binding transcription factor activity, in Skin (PMID 34730869)
- titanium dioxide results in increased positive regulation of ERK1 and ERK2 cascade, in Epidermal Cells, Cell Line (PMID 34730869)
- titanium dioxide results in increased positive regulation of fibroblast proliferation, in Lung (PMID 27760801)
- titanium dioxide results in increased positive regulation of granulocyte chemotaxis, in Lung (PMID 25406100)
- titanium dioxide results in increased positive regulation of JNK cascade, in Epidermal Cells, Cell Line (PMID 34730869)
- titanium dioxide results in increased positive regulation of macrophage activation, in Lung (PMID 27760801)
- [titanium dioxide results in increased positive regulation of macrophage activation] which results in increased expression of OGA protein, in Lung (PMID 27760801)
- titanium dioxide results in increased positive regulation of neutrophil extravasation, in Lung (PMID 27760801)
- titanium dioxide results in increased positive regulation of p38MAPK cascade, in Epidermal Cells, Cell Line (PMID 34730869)
- titanium dioxide results in increased positive regulation of reactive oxygen species biosynthetic process, in RAW 264.7 Cells (PMID 28606428)
- titanium dioxide results in increased positive regulation of reactive oxygen species biosynthetic process, in Epidermal Cells, Cell Line (PMID 34730869)
- [titanium dioxide results in increased positive regulation of reactive oxygen species biosynthetic process] which results in increased abundance of Hydroxyl Radical, in Epidermal Cells, Cell Line (PMID 34730869)
- [titanium dioxide results in increased positive regulation of testosterone secretion] which results in increased secretion of Testosterone, in Ovarian Follicle (PMID 39661493)
- Grape Seed Proanthocyanidins inhibits the reaction [titanium dioxide results in increased reactive oxygen species biosynthetic process], in Heart (PMID 28780322)
- Grape Seed Proanthocyanidins inhibits the reaction [titanium dioxide results in increased reactive oxygen species biosynthetic process], in Liver (PMID 28780322)
- Grape Seed Proanthocyanidins inhibits the reaction [titanium dioxide results in increased reactive oxygen species biosynthetic process], in Kidney (PMID 28780322)
- titanium dioxide promotes the reaction [lipopolysaccharide, E coli O55-B5 results in increased reactive oxygen species biosynthetic process], in Microglia, Cell Line, Transformed (PMID 27216632)
- titanium dioxide results in increased reactive oxygen species biosynthetic process, in Brain, Cell Line (PMID 27216632)
- titanium dioxide results in increased reactive oxygen species biosynthetic process, in Microglia, Cell Line, Transformed (PMID 27216632)
- titanium dioxide results in increased reactive oxygen species biosynthetic process, in Heart (PMID 28780322)
- titanium dioxide results in increased reactive oxygen species biosynthetic process, in Liver (PMID 28780322)
- titanium dioxide results in increased reactive oxygen species biosynthetic process, in Kidney (PMID 28780322)
- titanium dioxide results in increased reactive oxygen species biosynthetic process, in Serum (PMID 30626778)
- titanium dioxide affects regulation of ammonia assimilation cycle, in Hippocampus (PMID 25411160)
- titanium dioxide affects regulation of phagocytosis, in RAW 264.7 Cells (PMID 29792337)
- titanium dioxide affects spermatogenesis, in Spermatozoa (PMID 24241477)
- titanium dioxide affects spermatogenesis, in Testis (PMID 39580016)
- Lutein inhibits the reaction [titanium dioxide results in decreased sperm motility], in Epididymis, Spermatozoa (PMID 39580016)
- titanium dioxide results in decreased sperm motility, in Epididymis, Spermatozoa (PMID 39580016)
- chlorophyllin inhibits the reaction [titanium dioxide results in increased superoxide dismutase activity], in Liver (PMID 25129858)
- Grape Seed Proanthocyanidins inhibits the reaction [titanium dioxide results in decreased superoxide dismutase activity], in Liver (PMID 28780322)
- Lutein inhibits the reaction [titanium dioxide results in decreased superoxide dismutase activity], in Serum (PMID 39580016)
- titanium dioxide results in decreased superoxide dismutase activity, in Liver (PMID 28780322)
- titanium dioxide results in decreased superoxide dismutase activity, in Serum (PMID 39580016)
- titanium dioxide results in increased superoxide dismutase activity, in Liver (PMID 25129858)
- Lutein inhibits the reaction [[titanium dioxide affects testosterone biosynthetic process] which results in decreased abundance of Testosterone], in Serum (PMID 39580016)
- titanium dioxide affects testosterone biosynthetic process, in Serum (PMID 39580016)
- [titanium dioxide affects testosterone biosynthetic process] which results in decreased abundance of Testosterone, in Serum (PMID 39580016)
